# Clavulone II
KEGG compound C13812

## Properties
  Formula: C25H34O7
  Exact mass: 446.2305
  Mol weight: 446.5333

## Classification
  Lipids > FA  Fatty acyls > FA03 Eicosanoids > FA0312 Clavulones

## Cross-references
  PubChem: 854057
  ChEBI: 34643
  LIPIDMAPS: LMFA03120002
  KNApSAcK: C00043397
  3DMET: B04587
  NIKKAJI: J227.729H
